Organism: Pseudomonas aeruginosa PAO1
Location: Cytoplasmic
General function: oxidation-reduction process

## Gene Ontology
Process: oxidation-reduction process

Protein: conserved hypothetical protein (PA0559); also called yhiN